One subsystem of iG2583_1286, a genome-scale metabolic model of Escherichia coli O55:H7 str. CB9615: 15 reactions and 14 genes.

- Chitobiose [periplasm] + Phosphoenolpyruvate [cytosol] -> Chitobiose-6-phosphate [cytosol] + Pyruvate [cytosol]. Chitobiose transport via PTS, encoded by chbA [G2583_2182] and chbB [G2583_2184] and chbC [G2583_2183] and ptsH [G2583_2947] and ptsI [G2583_2948]. MetaNetX MNXR96715. Closed in the default model.
- N Ribosylnicotinamide [periplasm] -> N Ribosylnicotinamide [cytosol]. Nicotinamide riboside transport, encoded by pnuC [G2583_0917]. Rhea 33166, 33165; MetaNetX MNXR104059.
- H+ [periplasm] + Octadecanoate (n-C18:0) [periplasm] -> H+ [cytosol] + Octadecanoate (n-C18:0) [cytosol]. Octadecanoate transport via proton symport, encoded by vacJ [G2583_2882]. MetaNetX MNXR102142.
- L-gulonate [extracellular space] <-> L-gulonate [periplasm]. L-gulonate transport, encoded by phoE [G2583_0277] or ompN [G2583_1752] or ompC [G2583_2756]. MetaNetX MNXR100474.
- H+ [periplasm] + Tetradecanoate (n-C14:0) [periplasm] -> H+ [cytosol] + Tetradecanoate (n-C14:0) [cytosol]. Tetradecanoate transport via proton symport, encoded by yfdC [G2583_2883]. MetaNetX MNXR104971.
- Dodecanoate (n-C12:0) [periplasm] + H+ [periplasm] -> Dodecanoate (n-C12:0) [cytosol] + H+ [cytosol]. Dodecanoate transport via proton symport, encoded by yfdC [G2583_2883]. MetaNetX MNXR97210.
- H+ [periplasm] + Myo-Inositol [periplasm] -> H+ [cytosol] + Myo-Inositol [cytosol]. Myo-inositol transport, no gene assigned. MetaNetX MNXR100841.
- H+ [extracellular space] + Myo-Inositol [extracellular space] <-> H+ [cytosol] + Myo-Inositol [cytosol]. Inositol transport in via proton symport, no gene assigned. MetaNetX MNXR100841.
- H+ [periplasm] + Octadecenoate (n-C18:1) [periplasm] -> H+ [cytosol] + Octadecenoate (n-C18:1) [cytosol]. Octadecenoate transport via proton symport, encoded by vacJ [G2583_2882]. MetaNetX MNXR102143.
- Tricarballylate [extracellular space] -> Tricarballylate [periplasm]. Tricarballylate transport into periplasm, no gene assigned. MetaNetX MNXR104738.
- Glycine betaine [periplasm] + H+ [periplasm] <-> Glycine betaine [cytosol] + H+ [cytosol]. Glycine betaine transport via proton symport (periplasm), encoded by proP [G2583_4937]. MetaNetX MNXR100315.
- H+ [periplasm] + Hexadecanoate (n-C16:0) [periplasm] -> H+ [cytosol] + Hexadecanoate (n-C16:0) [cytosol]. Hexadecanoate transport via proton symport, encoded by fadL [G2583_2880]. MetaNetX MNXR100583.
- 1-deoxy-D-xylulose [extracellular space] <-> 1-deoxy-D-xylulose [periplasm]. 1-deoxy-d-xyluose transport, encoded by phoE [G2583_0277] or ompN [G2583_1752] or ompC [G2583_2756]. Rhea 28449, 28448; MetaNetX MNXR97833.
- L-Leucine [periplasm] + Sodium [periplasm] <-> L-Leucine [cytosol] + Sodium [cytosol]. L-leucine transport in via sodium symport, encoded by brnQ [G2583_0509]. Rhea 29264, 29263; MetaNetX MNXR101056.
- 4-Hydroxy-L-threonine [extracellular space] <-> 4-Hydroxy-L-threonine [periplasm]. 4-hydroxy-L-threonine transport, encoded by phoE [G2583_0277] or ompN [G2583_1752] or ompC [G2583_2756]. MetaNetX MNXR95025.

Genes: chbA, chbB, chbC, ptsH, ptsI, pnuC, vacJ, phoE, ompN, ompC, yfdC, proP, fadL, brnQ

Subsystem: Transport